Sodium channel in epilepsy
Homo sapiens pathway, WikiPathways WP5598

This pathway illustrates the molecular mechanisms regulating sodium channel subtypes, with a focus on neuronal electrical activity. It provides a mechanistic roadmap for understanding sodium channel–related epileptogenesis.

Steps of the pathway:
- SCN1A drives transcription or translation of Nav1.1 (SCN1A) (PMID 11144347)
- SCN2A drives transcription or translation of Nav1.2 (SCN2A) (PMID 11144347)
- SCN3A drives transcription or translation of Nav1.3 (SCN3A) (PMID 11144347)
- SCN4A drives transcription or translation of Nav1.4 (SCN4A) (PMID 11144347)
- SCN5A drives transcription or translation of Nav1.5 (SCN5A) (PMID 11144347)
- SCN8A drives transcription or translation of Nav1.6 (PMID 11144347)
- SCN9A drives transcription or translation of Nav1.7 (SCN9A) (PMID 11144347)
- SCN10A drives transcription or translation of Nav1.8 (SCN10A) (PMID 11144347)
- SCN11A drives transcription or translation of Nav1.9 (SCN11A) (PMID 11144347)
- SCN7A drives transcription or translation of Nax (SCN7A) (PMID 11144347)
- NFASC binds SCN3B (PMID 11470829)
- NFASC binds SCN1B [inhibitory neurons] (PMID 11470829)
- SCN3B binds SCN1A (PMID 15525788)
- SCN1A -> [Dravet Syndrome] (PMID 11254445, 30311377, 33395108)
- SCN1A -> [generalized epilepsy with febrile seizures plus(GEFS+)] (PMID 11254444, 11254445, 30311377)
- SCN1A => SCN1A [inhibitory neurons] (catalysed by AKT1 [inhibitory neurons]; PMID 34375627)
- SCN1A drives transcription or translation of SCN1A mRNA [inhibitory neurons] (inhibited by RACK1 [inhibitory neurons]; PMID 24436055)
- SCN1B [inhibitory neurons] -> [generalized epilepsy with febrile seizures plus(GEFS+)] (PMID 9697698, 30311377)
- SCN1B [inhibitory neurons] binds SCN1A (Not covalently binding; PMID 15525788)
- SCN1B [inhibitory neurons] is linked to Intracellular domain (ICD) [inhibitory neurons] (cleaved by PSEN1 [inhibitory neurons]; PMID 33411695)
- Intracellular domain (ICD) [inhibitory neurons] binds DNA [nucleus] (PMID 33411695)
- DNA [nucleus] -> [Transcription regulation] [nucleus] (PMID 33411695)
- Ig domain is linked to SCN1B [inhibitory neurons] (cleaved by BACE1; PMID 33411695.)
- SCN2B is covalently bonded to SCN1A (PMID 22992729)
- FGF13 [inhibitory neurons] binds SCN1A (dashed line; Depolorizing to Inactivation; PMID 19406745)
- Triciribine [inhibitory neurons] -| AKT1 [inhibitory neurons] (PMID 34375627)
- (CALM1, Ca²⁺) binds SCN1A (hyperpolarising effect(easier to activate); PMID 21726526)
- (GNB1, GNG2) -| SCN1A (PMID 40482731)
- SCN4B stimulates SCN2A + Conversion (this step catalyses Inhibition; this step stimulates Stimulation; this step binds Binding; this step is covalently bonded to Covalent bond; this step cleaves Cleavage; this step -> Transcription (transcription/translation); PMID 36441479)
- SCN2A -> [Benign familial neonatal-infantile seizures (BFNIS)] (Gain function mutation; PMID 12243921)
- SCN2A => SCN2A (bound by FYN [excitory neurons]; catalysed by GSK3B; PMID 24737319, 25615535, 17959796)
- GSK3B binds SCN8A (PMID 39793889)
- SCN8A -> [Benign familial infantile seizures (BFIS)] (PMID 26677014)
- SCN8A -> [early-infantile epileptic encephalopathies (EIEE) 13] (PMID 22365152, 26029160)
- SCN8A -> [developmental and epileptic encephalopathy (DEE)] (PMID 27875746, 27267376, 22365152)
- SCN8A drives transcription or translation of SCN8A mRNA [excitory neurons] (bound by RBFOX1 [excitory neurons]; modified by SCNM1 (TNFAIP8L2-SCNM1) [excitory neurons]; PMID 17656373, 22044765, 26076849)
- SCN8A => SCN8A [excitory neurons] (catalysed by CAMK2A [excitory neurons]; PMID 35805192, 32611770)
- PRRT2 binds SCN2A (PMID 36441479, 29554219)
- PRRT2 binds SCN8A (PMID 36441479, 29554219)
- PRRT2 is linked to -COOH [excitory neurons] (PMID 36958475)
- -COOH [excitory neurons] binds SCN2A (PMID 36958475)
- 2-bromopalmitate binds SCN8A (PMID 32161114)
- cannabidiol [excitory neurons] -| SCN8A (PMID 27267376)
- Ca²⁺ [excitory neurons] binds CALM1 [excitory neurons] (PMID 9438860)
- CALM1 [excitory neurons] binds SCN8A (PMID 23942337)
- CALM1 [excitory neurons] stimulates CAMK2A [excitory neurons]
- CAMK2A [excitory neurons] -> [Neuronal migration] [excitory neurons] (PMID 29100089)
- 4,9-Anhydrotetrodotoxin [excitory neurons] -| SCN8A (PMID 17522141)
- NEDD4L [excitory neurons] binds SCN3A [excitory neurons] (PMID 15548568)
- SCN3A [excitory neurons] -> [Early infantile epileptic encephalopathy] (gain of function; PMID 29466837)
- (GNB1, GNG2) -| SCN8A (PMID 40482731)
- SCN4B [excitory neurons] stimulates SCN2A (PMID 24297919, 36441479)
- FGF13 [excitory neurons] binds SCN2A (PMID 19406745)
- FGF12 [excitory neurons] binds SCN2A (PMID 36029553, 21566136)
- FGF12 [excitory neurons] binds SCN8A (PMID 36029553, 21566136)
- BDNF [excitory neurons] stimulates FYN [excitory neurons] (BDNF addition produced the effect; PMID 17959796)
- NEDD4L [excitory neurons] binds SCN2A (stimulated by PTPRN [excitory neurons]; PMID 15548568, 38874331)
- NEDD4L [excitory neurons] -> [Ubiquitination] [excitory neurons] (PMID 38874331)
- Ca²⁺ [excitory neurons] stimulates CAMK2A [excitory neurons]
- KIDINS220 [excitory neurons] binds SCN2A [excitory neurons]
- AKT1 [excitory neurons] -| GSK3B [excitory neurons] (Indirect; PMID 39125637)
- GSK3B [excitory neurons] -| WEE1 [excitory neurons] (PMID 25616418)
- FGF14 [excitory neurons] binds SCN2A [excitory neurons] (catalysed by GSK3B [excitory neurons]; PMID 23640885)
- FGF14 [excitory neurons] => FGF14 [excitory neurons] (catalysed by GSK3B [excitory neurons], CSNK2A1 [excitory neurons], WEE1 [excitory neurons]; PMID 39125637, 26917740, 34831326)
- infliximab [vesicle] -| TNF [vesicle] (PMID 39088270)
- SCN8A drives transcription or translation of Nav1.6 (SCN8A) (stimulated by TNF [vesicle]; PMID 39088270, 37052249)
- Nav1.6 (SCN8A) -> [Brain tumor–related epilepsy (BTRE)] [excitory neurons] (PMID 39088270)
- FGF14 [excitory neurons] => FGF14 [excitory neurons] (catalysed by JAK2 [excitory neurons], CSNK2A1 [excitory neurons]; PMID 32599005, 26917740)
- FGF14 [excitory neurons] binds SCN8A (catalysed by GSK3B [excitory neurons]; PMID 32599005, 23640885)
- camrelizumab [excitory neurons] -| PDCD1 [excitory neurons] (PMID 37904722)
- PDCD1 [excitory neurons] binds SCN8A (PMID 37904722)

Also drawn, without a connecting line: Voltage-gated Na+ channel(VGSC); SCN1B; CNS neurons; SCN2B; SCN3B; CNS neurons in fetal period; SCN4B; Skeletal muscle; Cardiac muscle; CNS neurons (SCN8A); Peripheral neurons; Heart, uterus, muscle; Location; Ca²⁺

Gene products (40): PDCD1, PTPRN, SCN8A, SCN2A, GNB1, KIDINS220, SCN1A, GSK3B, SCN1B, FGF13, BACE1, FGF14, AKT1, BDNF, CAMK2A, NFASC, JAK2, SCN5A, NEDD4L, FYN, SCN3A, SCN7A, SCN9A, SCN4A, CALM1, TNF, RACK1, CSNK2A1, RBFOX1, WEE1, PSEN1, SCN10A, GNG2, PRRT2, SCN3B, SCN11A, SCN2B, SCN4B, TNFAIP8L2-SCNM1, FGF12

Small molecules: infliximab, 4,9-Anhydrotetrodotoxin, 2-bromopalmitate, -COOH, DNA, cannabidiol, Ca²⁺, camrelizumab, Triciribine

Linked pathways: early-infantile epileptic encephalopathies (EIEE) 13; generalized epilepsy with febrile seizures plus(GEFS+); Neuronal migration; Benign familial neonatal-infantile seizures (BFNIS); Benign familial infantile seizures (BFIS); Early infantile epileptic encephalopathy; Transcription regulation; developmental and epileptic encephalopathy (DEE); Reduced current amplitude; Ubiquitination; Brain tumor–related epilepsy (BTRE); Dravet Syndrome
Diagram labels: Loss of function mutation; Gain of function mutation; Hyperpolarization to inactivation; Depolarization to activation; Membrane; Hyperpolarization to activation; Depolarizing to Inactivation; Inhibitory neurons; Tissue location; Disease; Metabolite; Biological process; SCNM1 mutant reduced the SCN8A mRNA level; Excitory neurons; Rrain tumor–related epilepsy; Dimerization
Notes on components:
- FGF13: FGF13 codes for FHF2
- SCN1A: PMID:31928904
- SCN3A: More GoF [https://www.helbiglab.io/blog/scn3a-a-sodium-channel-in-epilepsy-and-brain-malformations]
Literature for components:
- [early-infantile epileptic encephalopathies (EIEE) 13]: PMID 26029160
- [Benign familial neonatal-infantile seizures (BFNIS)]: PMID 18479388
- SCN1A: PMID 31928904
- SCN1B: PMID 31928904
- SCN2A: PMID 31928904
- SCN8A: PMID 31928904
- CNS neurons: PMID 11181979
- Peripheral neurons: PMID 11181979
- Skeletal muscle: PMID 11181979
- Cardiac muscle: PMID 11181979
- CNS neurons (SCN8A): PMID 11181979
- Heart, uterus, muscle: PMID 11181979
- CNS neurons in fetal period: PMID 11181979
- SCN3A: PMID 31928904
- Nav1.6 (SCN8A): PMID 31928904
References:
- Goetz R et al. (2009) Crystal structure of a fibroblast growth factor homologous factor (FHF) defines a conserved surface on FHFs for binding and modulation of voltage-gated sodium channels. J Biol Chem. PMID 19406745
- Shavkunov AS et al. (2013) The fibroblast growth factor 14·voltage-gated sodium channel complex is a new target of glycogen synthase kinase 3 (GSK3). J Biol Chem. PMID 23640885
- Hsu WC et al. (2016) CK2 activity is required for the interaction of FGF14 with voltage-gated sodium channels and neuronal excitability. FASEB J. PMID 26917740
- Fruscione F et al. (2018) PRRT2 controls neuronal excitability by negatively modulating Na+ channel 1.2/1.6 activity. Brain. PMID 29554219
- Ratcliffe CF et al. (2001) Sodium channel beta1 and beta3 subunits associate with neurofascin through their extracellular immunoglobulin-like domain. J Cell Biol. PMID 11470829
- Küry S et al. (2017) De Novo Mutations in Protein Kinase Genes CAMK2A and CAMK2B Cause Intellectual Disability. Am J Hum Genet. PMID 29100089
- Zybura AS et al. (2022) CaMKII Inhibition Attenuates Distinct Gain-of-Function Effects Produced by Mutant Nav1.6 Channels and Reduces Neuronal Excitability. Cells. PMID 35805192
- Dvorak NM et al. (2021) Pharmacological Inhibition of Wee1 Kinase Selectively Modulates the Voltage-Gated Na(+) Channel 1.2 Macromolecular Complex. Cells. PMID 34831326
- Butler KM et al. (2017) De novo and inherited SCN8A epilepsy mutations detected by gene panel analysis. Epilepsy Res. PMID 27875746
- Wang C et al. (2011) Identification of novel interaction sites that determine specificity between fibroblast growth factor homologous factors and voltage-gated sodium channels. J Biol Chem. PMID 21566136
- Spampanato J et al. (2004) A novel epilepsy mutation in the sodium channel SCN1A identifies a cytoplasmic domain for beta subunit interaction. J Neurosci. PMID 15525788
- Wadsworth PA et al. (2020) JAK2 regulates Nav1.6 channel function via FGF14(Y158) phosphorylation. Biochim Biophys Acta Mol Cell Res. PMID 32599005
- Sanchez Trivino CA et al. (2024) Exosomal TNF-α mediates voltage-gated Na+ channel 1.6 overexpression and contributes to brain tumor-induced neuronal hyperexcitability. J Clin Invest. PMID 39088270
- Zybura AS et al. (2020) CaMKII enhances voltage-gated sodium channel Nav1.6 activity and neuronal excitability. J Biol Chem. PMID 32611770
- Brackenbury WJ et al. (2010) Functional reciprocity between Na+ channel Nav1.6 and beta1 subunits in the coordinated regulation of excitability and neurite outgrowth. Proc Natl Acad Sci U S A. PMID 20133873
- . PMID 31928904
- Helbig I et al. (2018) The ClinGen Epilepsy Gene Curation Expert Panel-Bridging the divide between clinical domain knowledge and formal gene curation criteria. Hum Mutat. PMID 30311377
- O'Brien JE et al. (2012) Rbfox proteins regulate alternative splicing of neuronal sodium channel SCN8A. Mol Cell Neurosci. PMID 22044765
- Heron SE et al. (2002) Sodium-channel defects in benign familial neonatal-infantile seizures. Lancet. PMID 12243921
- Arribas-Blázquez M et al. (2021) Regulation of the voltage-dependent sodium channel Na(V)1.1by AKT1. Neuropharmacology. PMID 34375627
- Escayg A et al. (2001) A novel SCN1A mutation associated with generalized epilepsy with febrile seizures plus--and prevalence of variants in patients with epilepsy. Am J Hum Genet. PMID 11254445
- Denomme N et al. (2025) Neuromodulation of voltage-gated sodium channels by Gβ1γ2 subunits: Implications for GNB1-linked encephalopathy. Neurobiol Dis. PMID 40482731
- Baek JH et al. (2014) Reciprocal changes in phosphorylation and methylation of mammalian brain sodium channels in response to seizures. J Biol Chem. PMID 24737319
- Kasteleijn-Nolst Trenité DG et al. (2015) Clinical and genetic analysis of a family with two rare reflex epilepsies. Seizure. PMID 26076849
- Gardella E et al. (2016) Benign infantile seizures and paroxysmal dyskinesia caused by an SCN8A mutation. Ann Neurol. PMID 26677014
- Veeramah KR et al. (2012) De novo pathogenic SCN8A mutation identified by whole-genome sequencing of a family quartet affected by infantile epileptic encephalopathy and SUDEP. Am J Hum Genet. PMID 22365152
- Wallace RH et al. (1998) Febrile seizures and generalized epilepsy associated with a mutation in the Na+-channel beta1 subunit gene SCN1B. Nat Genet. PMID 9697698
- James TF et al. (2015) The Nav1.2 channel is regulated by GSK3. Biochim Biophys Acta. PMID 25615535
- Seiffert S et al. (2022) Modulating effects of FGF12 variants on Na(V)1.2 and Na(V)1.6 being associated with developmental and epileptic encephalopathy and Autism spectrum disorder: A case series. EBioMedicine. PMID 36029553
- Ahn M et al. (2007) Regulation of Na(v)1.2 channels by brain-derived neurotrophic factor, TrkB, and associated Fyn kinase. J Neurosci. PMID 17959796
- Bouza AA et al. (2021) Sodium channel β1 subunits participate in regulated intramembrane proteolysis-excitation coupling. JCI Insight. PMID 33411695.
- Lagae L (2021) Dravet syndrome. Curr Opin Neurol. PMID 33395108
- Penas C et al. (2015) GSK3 inhibitors stabilize Wee1 and reduce cerebellar granule cell progenitor proliferation. Cell Cycle. PMID 25616418
- Gilchrist J et al. (2013) Crystallographic insights into sodium-channel modulation by the β4 subunit. Proc Natl Acad Sci U S A. PMID 24297919
- Wallace RH et al. (2001) Neuronal sodium-channel alpha1-subunit mutations in generalized epilepsy with febrile seizures plus. Am J Hum Genet. PMID 11254444
- Chen C et al. (2012) Identification of the cysteine residue responsible for disulfide linkage of Na+ channel α and β2 subunits. J Biol Chem. PMID 22992729
- Xiao ZC et al. (1999) Tenascin-R is a functional modulator of sodium channel beta subunits. J Biol Chem. PMID 10473612
- Wagnon JL et al. (2015) Recurrent and Non-Recurrent Mutations of SCN8A in Epileptic Encephalopathy. Front Neurol. PMID 26029160
- Ai Y et al. (2023) Role of the voltage‑gated sodium channel Nav1.6 in glioma and candidate drugs screening. Int J Mol Med. PMID 37052249
- Gaudioso C et al. (2011) Calmodulin and calcium differentially regulate the neuronal Nav1.1 voltage-dependent sodium channel. Biochem Biophys Res Commun. PMID 21726526
- Rosker C et al. (2007) The TTX metabolite 4,9-anhydro-TTX is a highly specific blocker of the Na(v1.6) voltage-dependent sodium channel. Am J Physiol Cell Physiol. PMID 17522141
- Dong ZF et al. (2014) Transcription of the human sodium channel SCN1A gene is repressed by a scaffolding protein RACK1. Mol Neurobiol. PMID 24436055
- Rougier JS et al. (2005) Molecular determinants of voltage-gated sodium channel regulation by the Nedd4/Nedd4-like proteins. Am J Physiol Cell Physiol. PMID 15548568
- Zaman T et al. (2018) Mutations in SCN3A cause early infantile epileptic encephalopathy. Ann Neurol. PMID 29466837
- Singh AK et al. (2024) Crosstalk among WEE1 Kinase, AKT, and GSK3 in Nav1.2 Channelosome Regulation. Int J Mol Sci. PMID 39125637
- Patel RR et al. (2016) Aberrant epilepsy-associated mutant Nav1.6 sodium channel activity can be targeted with cannabidiol. Brain. PMID 27267376
- Howell VM et al. (2007) Evidence for a direct role of the disease modifier SCNM1 in splicing. Hum Mol Genet. PMID 17656373
- Wall ME et al. (1997) Motions of calmodulin characterized using both Bragg and diffuse X-ray scattering. Structure. PMID 9438860
- Yang Y et al. (2024) Anti-PD-1 treatment protects against seizure by suppressing sodium channel function. CNS Neurosci Ther. PMID 37904722
- Misra SN et al. (2008) Impaired NaV1.2 function and reduced cell surface expression in benign familial neonatal-infantile seizures. Epilepsia. PMID 18479388
- Valente P et al. (2023) A Push-Pull Mechanism Between PRRT2 and β4-subunit Differentially Regulates Membrane Exposure and Biophysical Properties of NaV1.2 Sodium Channels. Mol Neurobiol. PMID 36441479
- Bouza AA et al. (2021) Sodium channel β1 subunits participate in regulated intramembrane proteolysis-excitation coupling. JCI Insight. PMID 33411695
- Franchi F et al. (2023) The intramembrane COOH-terminal domain of PRRT2 regulates voltage-dependent Na(+) channels. J Biol Chem. PMID 36958475
- Pan Y et al. (2020) S-Palmitoylation of the sodium channel Nav1.6 regulates its activity and neuronal excitability. J Biol Chem. PMID 32161114
- Reddy Chichili VP et al. (2013) Structural basis for the modulation of the neuronal voltage-gated sodium channel NaV1.6 by calmodulin. Sci Rep. PMID 23942337
- Baumgartner TJ et al. (2025) Axin-binding domain of glycogen synthase kinase 3β facilitates functional interactions with voltage-gated Na+ channel Na(v)1.6. J Biol Chem. PMID 39793889
- Goldin AL et al. (2000) Nomenclature of voltage-gated sodium channels. Neuron. PMID 11144347
- Goldin AL (2001) Resurgence of sodium channel research. Annu Rev Physiol. PMID 11181979
- Wang Y et al. (2024) A Novel Ubiquitin Ligase Adaptor PTPRN Suppresses Seizure Susceptibility through Endocytosis of Na(V)1.2 Sodium Channels. Adv Sci (Weinh). PMID 38874331